MNXR186193: reaction in the MetaNetX namespace

Reaction: 3-Prime-Phosphate-Terminated-DNAs + GTP + 5-Dephospho-DNA = GMP + diphosphate + a deoxyribonucleic acid
Mass and charge balanced.
Compounds:
- 3-Prime-Phosphate-Terminated-DNAs (MNXM1091448; seedM:cpd36898), C5H7O9P2*2, charge -3, SMILES [*]OP(=O)([O-])OC[C@H]1O[C@@H]([*])C[C@@H]1OP(=O)([O-])[O-]
- GTP (MNXM1103553; chebi:37565), C10H12N5O14P3, charge -4, SMILES NC1=NC2=C(N=CN2[C@@H]2O[C@H](COP(=O)([O-])OP(=O)([O-])OP(=O)([O-])[O-])[C@@H](O)[C@H]2O)C(=O)N1
- 5-Dephospho-DNA (MNXM729143; seedM:cpd22130), C5H8O6P*2, charge -1, SMILES [*]OP(=O)([O-])O[C@H]1C[C@H]([*])O[C@@H]1CO
- GMP (MNXM1101285; chebi:58115), C10H12N5O8P, charge -2, SMILES NC1=NC2=C(N=CN2[C@@H]2O[C@H](COP(=O)([O-])[O-])[C@@H](O)[C@H]2O)C(=O)N1
- diphosphate (MNXM11; chebi:33019), HO7P2, charge -3, SMILES [H]OP(=O)([O-])OP(=O)([O-])[O-]
- a deoxyribonucleic acid (MNXM162317; metacycM:DNA-N), C10H14O14P3*4, charge -3, SMILES [*]OP(=O)([O-])OC[C@H]1O[C@@H]([*])C[C@@H]1OP(=O)([O-])OC[C@H]1O[C@@H]([*])C[C@@H]1OP(=O)([O-])O[*]

The same reaction in each source database:
- ModelSEED rxn45256: GTP + 5-Dephospho-DNA + 3-Prime-Phosphate-Terminated-DNAs = PPi + H+ + GMP + DNA-N
